ModelSEED biochemistry: EC 1.8.98

7 reactions.

CoM-S-S-CoB + Dihydromethanophenazine <=> CoM + HTP + Methanophenazine
  Coenzyme B:coenzyme M:methanophenazine oxidoreductase, rxn03126; EC 1.8.98.1; KEGG R04540; MetaCyc 1.8.98.1-RXN; Rhea 18085, 18086, 18087, 18088; also called CoB-CoM heterodisulfide reductase; heterodisulfide reductase; soluble heterodisulfide reductase
2 H+ + CoM-S-S-CoB <=> CoM + HTP
  Coenzyme B:coenzyme M:methanophenazine oxidoreductase, rxn15959; EC 1.8.98.1; dG'0 9.0 +/- 0.6 kcal/mol (eQuilibrator); KEGG R09092; not balanced as written (CI:-2)
ATP + peroxiredoxin-(S-hydroxy-S-oxocysteine) + Protein-Dithiols <=> ADP + Phosphate + peroxiredoxin-(S-hydroxycysteine) + Protein-Disulfides
  peroxiredoxin-(S-hydroxy-S-oxocysteine):thiol oxidoreductase [ATP-hydrolysing, peroxiredoxin-(S-hydroxycysteine)-forming], rxn17368; EC 1.8.98.2; MetaCyc 1.8.98.2-RXN; also called Srx1; peroxiredoxin-(S-hydroxy-S-oxocysteine) reductase; sulfiredoxin; sulphiredoxin
3 H2O + H2S + 3 Oxidized-Factor-F420 <=> Sulfite + 3 Reduced-Factor-F420
  unnamed reaction, rxn42669; EC 1.8.98.3; MetaCyc RXN-15618
2 H+ + CoM + HTP + 2 Oxidized-Factor-F420 + 2 Reduced-ferredoxins <=> CoM-S-S-CoB + 2 Oxidized-ferredoxins + 2 Reduced-Factor-F420
  unnamed reaction, rxn43076; EC 1.8.98.4; MetaCyc RXN-18528
2 H+ + CoM + HTP + 2 Reduced-ferredoxins <=> CoM-S-S-CoB + 2 H2 + 2 Oxidized-ferredoxins
  unnamed reaction, rxn42401; EC 1.8.98.5; MetaCyc RXN-18521
2 CO2 + CoM + HTP + 2 Reduced-ferredoxins <=> 2 Formate + CoM-S-S-CoB + 2 Oxidized-ferredoxins
  unnamed reaction, rxn47799; EC 1.8.98.6; MetaCyc RXN-18529